photoreceptor cell maintenance and eye development enabled by stra6l (D.rerio)
Organism: Danio rerio
Type: Gene Ontology causal activity model

Activities:
1. activity of stra6l [mutant phenotype: PMID 32365517]
   is causally upstream of or within camera-type eye development [mutant phenotype: PMID 32365517]
2. activity of stra6l [mutant phenotype: PMID 32365517]
   is causally upstream of or within photoreceptor cell maintenance [mutant phenotype: PMID 32365517]

Gene products: stra6l